Pathway figure: Cellular context of TLR5 engagement by UPEC FliC in the bladder leading to early IL-10 induction
Paper: Rapid Bladder Interleukin-10 Synthesis in Response to Uropathogenic Escherichia coli Is Part of a Defense Strategy Triggered by the Major Bacterial Flagellar Filament FliC and Contingent on TLR5. Dhruba Acharya, et al. mSphere. 2019 Nov-Dec;4(6):e00545-19. PMC6881718, F6
Text mining of the figure suggests these Homo sapiens genes: TLR1, TLR2, RAC1, TOLLIP, MYD88, TIRAP, TLR6, CASP8, FADD, LBP, CD14, TAB1, IRAK4, TAB2, TLR4, TRAF6, IRAK1, TLR5, CD40, IRF5, CD80, CD86, IRF7, CTSK, TLR9, TBK1, TRAF3, TLR3, IRF3, STAT1, TLR7

Caption: Cellular context of TLR5 engagement by UPEC FliC in the bladder leading to early IL-10 induction. Gene transcriptional responses analyzed using innateDB and overlaid on KEGG pathway 4620 Toll-like receptor signaling. Color key: green, downregulated; red, upregulated; yellow box, TLR5-dependent; other diagram components are per KEGG definitions. The illustration highlights possible signaling transduction mechanisms (center) that are engaged by FliC, leading to rapid IL-10 synthesis in the bladder. IL-10 does not form part of the canonical KEGG pathway 4620 but is included as a notional product of TLR5 engagement based on the findings of this study.
